Organism: Pseudomonas aeruginosa PAO1
Location: Unknown
Specific function: adenyl nucleotide binding

Protein: conserved hypothetical protein (PA2192)